Ubiquitin E3 ligase (SKP1A, FBXW8, CUL7, RBX1)

Organism: Homo sapiens

Subunits
Cullin-7 (CUL7, UniProt Q14999). Core component of the 3M and Cul7-RING(FBXW8) complexes, which mediates the ubiquitination of target proteins. Core component of the 3M complex, a complex required to regulate microtubule dynamics and genome integrity. It is unclear how the 3M complex regulates microtubules, it could act by controlling the level of a microtubule stabilizer (PubMed:24793695). Interaction with CUL9 is required to inhibit CUL9 activity and ubiquitination of BIRC5 (PubMed:24793696). Core component of a Cul7-RING ubiquitin-protein ligase with FBXW8, which mediates ubiquitination and consequent degradation of target proteins such as GORASP1, IRS1 and MAP4K1/HPK1 (PubMed:21572988, PubMed:24362026). Ubiquitination of GORASP1 regulates Golgi morphogenesis and dendrite patterning in brain (PubMed:21572988). Mediates ubiquitination and degradation of IRS1 in a mTOR-dependent manner: the Cul7-RING(FBXW8) complex recognizes and binds IRS1 previously phosphorylated by S6 kinase (RPS6KB1 or RPS6KB2) (PubMed:18498745). The Cul7-RING(FBXW8) complex also mediates ubiquitination of MAP4K1/HPK1: recognizes and binds autophosphorylated MAP4K1/HPK1, leading to its degradatation, thereby affecting cell proliferation and differentiation (PubMed:24362026). Acts as a regulator in trophoblast cell epithelial-mesenchymal transition and placental development (PubMed:20139075). Does not promote polyubiquitination and proteasomal degradation of p53/TP53 (PubMed:16547496, PubMed:17332328). While the Cul7-RING(FBXW8) and the 3M complexes are associated and involved in common processes, CUL7 and the Cul7-RING(FBXW8) complex may be have additional functions.
F-box/WD repeat-containing protein 8 (FBXW8, UniProt Q8N3Y1). Substrate-recognition component of a Cul7-RING ubiquitin-protein ligase complex, which mediates the ubiquitination and subsequent proteasomal degradation of target proteins. The Cul7-RING(FBXW8) complex mediates ubiquitination and consequent degradation of GORASP1, acting as a component of the ubiquitin ligase pathway that regulates Golgi morphogenesis and dendrite patterning in brain (PubMed:21572988). Mediates ubiquitination and degradation of IRS1 in a mTOR-dependent manner: the Cul7-RING(FBXW8) complex recognizes and binds IRS1 previously phosphorylated by S6 kinase (RPS6KB1 or RPS6KB2) (PubMed:18498745). The Cul7-RING(FBXW8) complex also mediates ubiquitination of MAP4K1/HPK1: recognizes and binds autophosphorylated MAP4K1/HPK1, leading to its degradatation, thereby affecting cell proliferation and differentiation (PubMed:24362026). Associated component of the 3M complex, suggesting that it mediates some of 3M complex functions (PubMed:24793695).
E3 ubiquitin-protein ligase RBX1 (RBX1, UniProt P62877), EC 6.3.2.-. E3 ubiquitin ligase component of multiple cullin-RING-based E3 ubiquitin-protein ligase complexes which mediate the ubiquitination and subsequent proteasomal degradation of target proteins, including proteins involved in cell cycle progression, signal transduction, transcription and transcription-coupled nucleotide excision repair. The functional specificity of the E3 ubiquitin-protein ligase complexes depends on the variable substrate recognition components. As a component of the CSA complex promotes the ubiquitination of ERCC6 resulting in proteasomal degradation. Through the RING-type zinc finger, seems to recruit the E2 ubiquitination enzyme, like CDC34, to the complex and brings it into close proximity to the substrate. Probably also stimulates CDC34 autoubiquitination. May be required for histone H3 and histone H4 ubiquitination in response to ultraviolet and for subsequent DNA repair. Promotes the neddylation of CUL1, CUL2, CUL4 and CUL4 via its interaction with UBE2M. Involved in the ubiquitination of KEAP1, ENC1 and KLHL41. In concert with ATF2 and CUL3, promotes degradation of KAT5 thereby attenuating its ability to acetylate and activate ATM.
S-phase kinase-associated protein 1 (SKP1, UniProt P63208). Essential component of the SCF (SKP1-CUL1-F-box protein) ubiquitin ligase complex, which mediates the ubiquitination of proteins involved in cell cycle progression, signal transduction and transcription. In the SCF complex, serves as an adapter that links the F-box protein to CUL1. The functional specificity of the SCF complex depends on the F-box protein as substrate recognition component. SCF(BTRC) and SCF(FBXW11) direct ubiquitination of CTNNB1 and participate in Wnt signaling. SCF(FBXW11) directs ubiquitination of phosphorylated NFKBIA. SCF(BTRC) directs ubiquitination of NFKBIB, NFKBIE, ATF4, SMAD3, SMAD4, CDC25A, FBXO5 and probably NFKB2. SCF(SKP2) directs ubiquitination of phosphorylated CDKN1B/p27kip and is involved in regulation of G1/S transition. SCF(SKP2) directs ubiquitination of ORC1, CDT1, RBL2, ELF4, CDKN1A, RAG2, FOXO1A, and probably MYC and TAL1. SCF(FBXW7) directs ubiquitination of cyclin E, NOTCH1 released notch intracellular domain (NICD), and probably PSEN1. SCF(FBXW2) directs ubiquitination of GCM1. SCF(FBXO32) directs ubiquitination of MYOD1. SCF(FBXO7) directs ubiquitination of BIRC2 and DLGAP5. SCF(FBXO33) directs ubiquitination of YBX1. SCF(FBXO11) directs ubiquitination of BCL6 and DTL but does not seem to direct ubiquitination of TP53. SCF(BTRC) mediates the ubiquitination of NFKBIA at 'Lys-21' and 'Lys-22'; the degradation frees the associated NFKB1-RELA dimer to translocate into the nucleus and to activate transcription. SCF(CCNF) directs ubiquitination of CCP110. SCF(FBXL3) and SCF(FBXL21) direct ubiquitination of CRY1 and CRY2. SCF(FBXO9) direct ubiquitination of TTI1 and TELO2. SCF(FBXO10) direct ubiquitination of BCL2.